Pathway figure: Identification of Oxygen-Responsive Transcripts in the Silage Inoculant Lactobacillus buchneri CD034 by RNA Sequencing
Paper: Identification of Oxygen-Responsive Transcripts in the Silage Inoculant Lactobacillus buchneri CD034 by RNA Sequencing. Felix Gregor Eikmeyer, et al. PLoS One. 2015;10(7):e0134149. PMC4521753, Fig 3
Possible Homo sapiens genes, matched automatically to the figure's text: PGD, RPE, PGM1, PGM5, PGM3, PDHB, AIDA

Caption: Genes are represented by their locus tag and the gene name, if applicable. Locus tags and gene names with highlighted background indicate genes that were found to be up-regulated (blue) or down-regulated (red) under aerobic vs. anaerobic conditions. Locus tags and gene names printed in pink indicate genes that were found to be highly transcribed. Pathway end products (yellow) and intermediates (gray) are also highlighted.
